A glycan

## Properties
Mass: 296.3
Composition: (LRha)1 (Xyl)1

Name of this glycan: (LRha)1 (Xyl)1
KEGG glycan G09133

## Cross-references
CCSD
GlyTouCan: G58649BZ
JCGGDB: JCGG-STR014510
